Pathway: lipoprotein biosynthesis (diacylglyceryl transfer)
Organism: Borreliella burgdorferi (strain ZS7) (Borrelia burgdorferi)

Class: Protein modification

Member: Phosphatidylglycerol--prolipoprotein diacylglyceryl transferase, gene lgt (BbuZS7_0364), UniProt B7J1T5, EC 2.5.1.145
  L-cysteinyl-[prolipoprotein] + a 1,2-diacyl-sn-glycero-3-phospho-(1'-sn-glycerol) = an S-1,2-diacyl-sn-glyceryl-L-cysteinyl-[prolipoprotein] + sn-glycerol 1-phosphate + H(+) [RHEA:56712]
  Location: Cell inner membrane; Multi-pass membrane protein
  Function: Catalyzes the transfer of the diacylglyceryl group from phosphatidylglycerol to the sulfhydryl group of the N-terminal cysteine of a prolipoprotein, the first step in the formation of mature lipoproteins.
  Evidence for the pathway: by sequence model
